Possible Homo sapiens genes, matched automatically to the figure's text: PGD, RPE, PFKM, PFKP, RPIA, TALDO1, ALDOC, TPI1, PGK2, ACSL6, ACACA, ACAT2, ACLY, ENO2, IDH1, PCK2, IDH3B, DLAT, DLST, DLD, LDHB, PC, MDH1, SUCLA2, MDH2, SUCLG1, FH, SDHB

Caption: Association of efficacy of 5‐fluorouracil (5‐FU) and metabolic changes in cultured colorectal cancer cells. A, Representative image of monolayer and 3D sphere‐cultured HCT116 cells. B, Cytotoxic effect of 5‐FU in monolayer and 3D sphere‐cultured HCT116 cells. The cell viabilities were measured at 2 d after treatment with each concentration of 5‐FU. Data are represented as mean ± SEM. Statistical analysis was performed using Welch’s t test. **P < 0.01. C, Representation of the spheroid upregulated and downregulated proteins on the carbohydrate metabolism pathway. Red and blue colors represent upregulated and downregulated proteins, respectively
Paper: Promotion of the Warburg effect is associated with poor benefit from adjuvant chemotherapy in colorectal cancer. Masashi Kitazawa, et al. Cancer Sci. 2020 Feb;111(2):658-666. PMC7004516, F3
Pathway figure: Association of efficacy of 5‐fluorouracil (5‐FU) and metabolic changes in cultured colorectal cancer cells
